Increased, Differentiation to Testis
Key event 1790, AOP-Wiki

Level of organisation: Tissue
Organ: testis
Component: process male gonad development (GO:0008584), object immature gonad (UBERON:2005272), action increased
Upstream events: Inhibition, Aromatase; Reduction, 17beta-estradiol synthesis by the undifferentiated gonad; Agonism, Androgen receptor
Downstream events: Increased, Male Biased Sex Ratio
Taxa (evidence): Vertebrates (moderate)
Life stages: Development (moderate)
Sex: Male (moderate)

Part of:
- Aromatase inhibition leads to male-biased sex ratio via impacts on gonad differentiation (AOP 346, as key event)
- Androgen receptor agonism leading to male-biased sex ratio (AOP 376, as key event)

How it works:
Prior to gonadal sex determination in vertebrates, the developing organism has a primordial bipotential gonad that can be fated to either sex depending on the genetic makeup of the embryo (genetic sex determination) or environmental conditions (environmental sex determination) or a combination of both factors.
During male development, the embryonic stem cells can differentiate to primordial germ cells, which in turn proliferate and differentiate into precursor spermatogonia stem cells. Sertoli cells are the first to differentiate into the different fetal gonad seminiferous cords surrounded by peritubular myoid cells enclosing fetal germ cells. Sertoli cells can also differentiate into Leydig cells. Successively, the interstitial Leydig cells differentiate and produce sex steroids such as testosterone to maintain the testis and control aspects of masculinization including secondary sex characteristics (McLaren 1998; DeFalco and Capel 2009; Trukina et al. 2013).
Although the timing and location of gene expression leading to the morphological development of the testis may differ among vertebrate taxa, the basic molecular machinery and pathways involved are well conserved (Cutting et al. 2013). Similarly, the cell types and basic morphological structure of the testis across vertebrates are well-conserved (McLaren 1998; DeFalco and Capel 2009).

How it is measured or detected:
Depending upon the size of the test organism and life stage it may be possible to identify the presence of developed testes versus ovaries visually or with low-power magnification without a need for gonad removal, fixation and processing. This would require, of course, experienced personnel well-versed in the biology of the species of interest.
In instances where organisms are small, at early life-stages and/or have poorly differentiated gonads, it will be necessary to employ histological examination by light microscopy to identify nature of the gonad. In all vertebrates, the gonads of phenotypic males in early development have three main differentiating cell types; the gamete forming germ cells (spermatogonia), support cells (Sertoli cells), and hormone-secreting Leydig or interstitial cells (DeFalco and Capel 2009; McLaren 1998).
There are many standardized techniques available for fixation, processing and staining of tissues of concern, including gonads (e.g., Carson and Cappellano 2014). There also are species-specific resources available to aid interpretation of histological images; for example, the National Toxicology Program maintains an on-line Atlas of Non-Neoplastic lesions for a variety of organs, including gonads, in rodents (https://ntp.niehs.nih.gov/nnl/index.htm).
Although there are fewer publicly-accessible resources available for interpretation of histological images in other vertebrate classes, there is often published reference material suitable for this purpose (e.g., Spitsbergen et al. 2009).

Taxonomic applicability:
The primordial bipotential gonad and basic molecular machinery/pathways responsible for differentiation of testis and ovary are well conserved across all vertebrates (Cutting et al. 2013; DeFalco and Capel 2009). Although timing/expression of key genes controlling pathways involved in male versus female gonadal differentiation can vary across taxa (Cutting et al. 2013), actual structural morphology of the testes is similar across vertebrates (DeFalco and Capel 2009; McLaren 1998). Consequentially, this KE is applicable to most vertebrate taxa.

References:
Carson, F. and C.H. Cappellano. 2014. Histotechnology: A Self-Instructional Text. 4th Ed., ASCP.
Cutting, A., Chue, J., & Smith, C. A. (2013). Just how conserved is vertebrate sex determination?. Developmental dynamics : an official publication of the American Association of Anatomists, 242(4), 380–387.
DeFalco T, Capel B. Gonad morphogenesis in vertebrates: divergent means to a convergent end. Annu Rev Cell Dev Biol. 2009;25:457-482. doi:10.1146/annurev.cellbio.042308.13350
McLaren A. (1998). Gonad development: assembling the mammalian testis. Current biology : CB, 8(5), R175–R177. https://doi.org/10.1016/s0960-9822(98)70104-6
Spitsbergen JM, Blazer VS, Bowser PR, Cheng KC, Cooper KR, Cooper TK, Frasca Jr S, Groman DB, Harper CM, Lawk JM, Marty GD,
Smolowitz RM, Leger J, Wolf DC, Wolf JC. 2009. Finfish and aquatic invertebrate pathology resources for now and the future. Comparative Biochemistry and Physiology 149C, 249-257.
Trukhina, A. V., Lukina, N. A., Wackerow-Kouzova, N. D., & Smirnov, A. F. (2013). The variety of vertebrate mechanisms of sex determination. BioMed research international, 2013, 587460. https://doi.org/10.1155/2013/587460